L-tryptophan degradation IX

Organisms with evidence: Bacillus cereus, Burkholderia cenocepacia J2315
Source: MetaCyc
The source copy stores no step order; order and directions below are inferred from shared metabolites.

Steps:
1. L-tryptophan + oxygen => N-Formyl-L-kynurenine (EC 1.13.11.11, 1.13.11.52; RXN-8665)
   enzyme: L-tryptophan 2,3-dioxygenase [Homo sapiens], encoded by IDO1 (P14902); cofactors: heme b
   enzyme: tryptophan 2,3-dioxygenase [Homo sapiens], encoded by TDO2 (P48775); cofactors: heme b
   enzyme: tryptophan 2,3-dioxygenase [Saccharomyces cerevisiae], encoded by BNA2 (YJR078W)
   enzyme: tryptophan 2,3-dioxygenase [Streptomyces anulatus], encoded by acmG (D6R243)
   enzyme: tryptophan 2,3-dioxygenase [Cupriavidus metallidurans], encoded by kynA; located in cytosol
2. N-Formyl-L-kynurenine + H2O => L-kynurenine + formate + H+ (EC 3.5.1.9; ARYLFORMAMIDASE-RXN)
   enzyme: kynurenine formamidase, gene not recorded (protein kynurenine formamidase I); inhibited by dithionite, sulfite, Ag+, arsenate, fluoride, Zn2+, Cu2+, Hg2+
   enzyme: kynurenine formamidase [Mus musculus], encoded by Afmid (Q8K4H1)
   enzyme: kynurenine formamidase, gene not recorded (protein kynurenine formamidase II); inhibited by sulfite, Cu2+, Zn2+, Hg2+, Ag+, fluoride, dithionite, arsenate
   enzyme: kynurenine formamidase [Streptomyces anulatus], encoded by acmF (D6R242)
   enzyme: arylformamidase [Saccharomyces cerevisiae], encoded by BNA3 (YJL060W)
   enzyme: kynurenine formamidase, gene not recorded; inhibited by EDTA
   enzyme: arylformamidase [Cupriavidus metallidurans], encoded by kynB; located in cytosol
3. L-kynurenine + oxygen + NADPH + H+ => 3-hydroxy-L-kynurenine + H2O + NADP+ (EC 1.14.13.9; KYNURENINE-3-MONOOXYGENASE-RXN)
   enzyme: kynurenine 3-monooxygenase [Streptosporangium sibiricum], encoded by sibC (C0LTL7)
   enzyme: kynurenine 3-monooxygenase [Saccharomyces cerevisiae], encoded by BNA4 (YBL098W); located in mitochondrial outer membrane
   enzyme: kynurenine 3-monooxygenase [Homo sapiens], encoded by KMO (O15229); cofactors: FAD; inhibited by (3-nitrobenzoyl)alanine, chloride, pyridoxal 5'-phosphate (noncompetitive); located in mitochondrial outer membrane
4. 3-hydroxy-L-kynurenine + H2O => H+ + 3-hydroxyanthranilate + L-alanine (EC 3.7.1.3; 3-HYDROXY-KYNURENINASE-RXN)
   enzyme: 3-hydroxy-L-kynurenine hydrolase [Rattus norvegicus], encoded by Kynu (P70712); cofactors: pyridoxal 5'-phosphate
   enzyme: kynureninase [Homo sapiens], encoded by KYNU (Q16719)
   enzyme: kynureninase [Saccharomyces cerevisiae], encoded by BNA5 (YLR231C)
5. 3-hydroxyanthranilate + oxygen => 2-amino-3-carboxymuconate-6-semialdehyde (EC 1.13.11.6; 1.13.11.6-RXN)
   enzyme: 3-hydroxyanthranilate 3,4-dioxygenase, gene not recorded (protein 3-hydroxyanthranilate 3,4-dioxygenase subunit); cofactors: an iron-sulfur cluster
   enzyme: 3-hydroxyanthranilate 3,4-dioxygenase [Geobacillus thermodenitrificans], encoded by nbaC (A4IT48)
   enzyme: 3-hydroxyanthranilate 3,4-dioxygenase [Pseudomonas fluorescens], encoded by nbaC (Q83V26); activated by Fe2+ (allosteric); inhibited by Cd2+, Zn2+, Cu2+
   enzyme: 3-hydroxyanthranilate 3,4-dioxygenase [Saccharomyces cerevisiae], encoded by BNA1 (YJR025C)
   enzyme: 3-hydroxyanthranilate 3,4-dioxygenase [Homo sapiens], encoded by HAAO (P46952); cofactors: Fe2+; inhibited by Cd2+, Zn2+, 3-hydroxybenzoate; located in cytosol
6. 2-amino-3-carboxymuconate-6-semialdehyde + H+ => (2Z,4E)-2-amino-6-oxohexa-2,4-dienoate + CO2 (EC 4.1.1.45; AMINO-CARBOXYMUCONATE-SEMIALDEHYDE-RXN)
   enzyme: 2-amino-3-carboxymuconate 6-semialdehyde decarboxylase [Pseudomonas fluorescens], encoded by nbaD (Q83V25)
   enzyme: 2-amino 3-carboxymuconate 6-semialdehyde decarboxylase [Homo sapiens], encoded by ACMSD (Q8TDX5); activated by Fe2+, Co2+; inhibited by kynurenate, Cr3+, Cd2+, Zn2+, picolinate, quinolinate, Fe3+
   enzyme: 2-amino-3-carboxymuconate-6-semialdehyde decarboxylase [Geobacillus thermodenitrificans], encoded by nbaD (A4IT47)
7. (2Z,4E)-2-amino-6-oxohexa-2,4-dienoate + NAD+ + H2O => (2Z,4E)-2-aminomuconate + NADH + 2 H+ (EC 1.2.1.32; 1.2.1.32-RXN)
   enzyme: 2-aminomuconic 6-semialdehyde dehydrogenase [Pseudomonas sp. AP3], encoded by amnC (Q9KWS5); inhibited by p-chloromercuribenzoate, Hg2+, Ag+
   enzyme: 2-aminomuconate semialdehyde dehydrogenase, gene not recorded
   enzyme: 2-aminomucoate semialdehyde dehydrogenase [Pseudomonas oleovorans], encoded by amnC (O68391)
   enzyme: 2-aminomuconate semialdehyde dehydrogenase [Comamonas testosteroni], encoded by cnbD (Q38M39)
   enzyme: 2-aminomuconate 6-semialdehyde dehydrogenase [Pseudomonas fluorescens], encoded by nbaE (Q83V33)
   enzyme: 2-aminomuconate-semialdehyde dehydrogenase, gene not recorded; inhibited by p-chloromercuribenzoate, Co2+, Hg2+, Cu2+, Ni2+
   enzyme: 2-aminomuconate 6-semialdehyde dehydrogenase [Homo sapiens], encoded by ALDH8A1 (Q9H2A2); located in cytoplasm
8. H2O + (2Z,4E)-2-aminomuconate => (3E)-2-oxohex-3-enedioate + ammonium (EC 3.5.99.5; 3.5.99.5-RXN)
   enzyme: 2-aminomuconate deaminase [Pseudomonas fluorescens], encoded by nbaF (Q83V27)
   enzyme: 2-aminomuconate deaminase [Pseudomonas sp. AP3], encoded by amnD (Q9KWS2); inhibited by Pb2+, Cu2+, Hg2+
   enzyme: 2-aminomuconate deaminase [Pseudomonas oleovorans], encoded by P81593
   enzyme: 2-aminomuconate deaminase, gene not recorded (protein 2-aminomuconate deaminase subunit)
9. (3E)-2-oxohex-3-enedioate + H+ => (2Z)-2-hydroxypenta-2,4-dienoate + CO2 (EC 4.1.1.77; 4.1.1.77-RXN)
   enzyme: 2-oxo-3-hexenedioate decarboxylase [Comamonas testosteroni], encoded by cnbF (Q38M37)
   enzyme: 2-oxo-3-hexenedioate decarboxylase [Pseudomonas putida], encoded by xylI (P49155)
   enzyme: 2-oxo-3-hexenedioate decarboxylase, gene not recorded; cofactors: Mg2+; inhibited by Fe2+, Mn2+, tiron, N-ethylmaleimide, iodoacetate, ferricyanide, p-chloromercuribenzoate, Co2+
   enzyme: 2-oxo-3-hexenedioate decarboxylase [Paenibacillus sp. JJ-1b], encoded by praD (C4TP06)
   enzyme: 2-oxo-3-hexenedioate decarboxylase [Pseudomonas fluorescens], encoded by nbaG (Q83V28)
   enzyme: 2-oxo-3-hexenedioate decarboxylase [Pseudomonas sp. AP3], encoded by amnE (Q9KWS3); cofactors: Mg2+, Mn2+; inhibited by Ag+, Fe2+, Fe3+, Cu2+
10. (2Z)-2-hydroxypenta-2,4-dienoate + H2O => (S)-4-hydroxy-2-oxopentanoate (EC 4.2.1.80; 2-OXOPENT-4-ENOATE-HYDRATASE-RXN)
   enzyme: 2-oxopent-4-enoate hydratase, gene not recorded
   enzyme: 2-oxopent-4-enoate hydratase [Pseudomonas putida], encoded by xylJ (P23107), cmtF, todG
   enzyme: 2-oxopent-4-enoate hydratase [Escherichia coli], encoded by mhpD (b0350); cofactors: Mn2+; inhibited by oxalate; located in cytosol
   enzyme: 2-oxopent-4-enoate hydratase [Comamonas testosteroni], encoded by cnbE (Q38M38)
   enzyme: 2-oxopent-4-enoate hydratase, gene not recorded; cofactors: Mg2+; inhibited by Hg2+
   enzyme: 2-oxopent-4-enoate hydratase [Bordetella sp. 10d], encoded by ahdF
11. (S)-4-hydroxy-2-oxopentanoate <=> acetaldehyde + pyruvate (EC 4.1.3.39; MHPELY-RXN)
   enzyme: 4-hydroxy-2-oxovalerate aldolase, gene not recorded
   enzyme: 4-hydroxy-2-oxovalerate aldolase [Pseudomonas putida], encoded by todH (Pput_2873), xylK (P51019), cmtG
   enzyme: 4-hydroxy-2-oxovalerate aldolase [Pseudomonas sp. CF600], encoded by dmpG (P51016); activated by Mn2+ (allosteric); inhibited by Zn2+ (allosteric), NADH
   enzyme: 4-hydroxy-2-oxovalerate aldolase [Escherichia coli], encoded by mhpE (b0352); located in cytosol
12. acetaldehyde + coenzyme A + NAD+ <=> acetyl-CoA + NADH + H+ (EC 1.2.1.10; ACETALD-DEHYDROG-RXN)
   enzyme: acylating aldehyde dehydrogenase [Pseudomonas putida], encoded by todI (Q51949)
   enzyme: acetaldehyde dehydrogenase [Clostridium acetobutylicum], encoded by adhE (CA_P0162)
   enzyme: acetaldehyde dehydrogenase [Escherichia coli], encoded by adhE (b1241); cofactors: Fe2+; activated by a thiol, 3-pyridinecarboxaldehyde adenine dinucleotide, NAD+; inhibited by AMP (competitive), guaiacol, ADP-D-ribose, benzaldehyde (competitive), AMP; located in cytosol
   enzyme: acetaldehyde dehydrogenase (acetylating) [Salmonella enterica], encoded by eutE (STM2463)
   enzyme: acetaldehyde dehydrogenase (acetylating) [Escherichia coli], encoded by mhpF (b0351); inhibited by acetaldehyde (competitive); located in cytosol
   enzyme: acetaldehyde dehydrogenase [Chlamydomonas reinhardtii], encoded by ADH1 (A8JI07); located in chloroplast
   enzyme: acetaldehyde dehydrogenase [Escherichia coli], encoded by eutE (b2455); located in cytosol
   enzyme: acetaldehyde dehydrogenase, gene not recorded
   enzyme: aldehyde dehydrogenase, gene not recorded
   enzyme: acetaldehyde dehydrogenase (acylating) [Pseudomonas sp. CF600], encoded by dmpF (Q52060)
   enzyme: acetaldehyde dehydrogenase (acetylating) [Bilophila wadsworthia], encoded by adhE (HMPREF0179_00640)
   enzyme: acetaldehyde dehydrogenase [Pseudomonas putida], encoded by cmtH

Genes (50): IDO1, TDO2, BNA2, acmG, kynA, Afmid, acmF, BNA3, kynB, sibC, BNA4, KMO, Kynu, KYNU, BNA5, nbaC, BNA1, HAAO, nbaD, ACMSD, amnC, cnbD, nbaE, ALDH8A1, nbaF, amnD, P81593, cnbF, xylI, praD, nbaG, amnE, xylJ, mhpD, cnbE, cmtF, todG, ahdF, todH, dmpG, xylK, mhpE, cmtG, todI, adhE, eutE, mhpF, ADH1, dmpF, cmtH

Identifier: PWY-5655
Pathway class: L-tryptophan Degradation
Sub-pathways: 2-hydroxypenta-2,4-dienoate degradation; L-tryptophan degradation to 2-amino-3-carboxymuconate semialdehyde; 2-amino-3-carboxymuconate semialdehyde degradation to 2-hydroxypentadienoate
Expected taxonomic range: Bacteria
References: PMID 16267312

Summary:
A new L-tryptophan catabolic pathway has been described in the bacterium Burkholderia cenocepacia J2315. In this pathway, L-tryptophan is converted to aminocarboxymuconate semialdehyde, which is enzymatically degraded to pyruvate and acetyl-CoA via the intermediates 2-aminomuconate and 4-oxaloisocrotonate, a route that is commonly used by bacteria for the degradation of nitroaromatic compounds [PMID 16267312]. Several of the enzymes have been cloned and overexpressed, and their activity verified (these enzymes include 3-hydroxyanthranilate 3,4-dioxygenase, aminocarboxymuconate-semialdehyde decarboxylase, 2-aminomuconate semialdehyde dehydrogenase and 2-aminomuconate deaminase). Other enzymes in this pathway are predicted, based on the presence of putative genes encoding them in the same gene clusters that include the verifed enzymes. Such predicted enzymes include 4-oxalocrotonate decarboxylase (EC 4.1.1.77), 2-ket-pentenoate hydratase (EC 4.2.1.80), 2-keto-4-hydroxypentenoate aldolase, and acetaldehyde dehydrogenase. These genes are found in two clusters in Burkholderia cenocepacia J2315, but were found in a single uninterrupted cluster in Bacillus cereus 10897, supporting the notion of a shared metabolic function of these genes in tryptophan metabolism [PMID 16267312]. Putative genes encoding the first three reactions in the pathway were also found in the Burkholderia cenocepacia J2315 genome. However, no gene encoding kynurenine-3-monooxygenase (EC 1.13.14.9) was found, suggesting that the reaction is catalyzed by a nonorthologous form of the enzyme in this organism.

This pathway shares the upstream set of reactions (up to 2-aminomuconate) with the tryptophan degradation pathway that is proposed to operate in mammals (see L-tryptophan degradation III (eukaryotic)). However, the downstream part of the pathway differs from the mammalian pathway, in which aminocarboxymuconate semialdehyde is converted via completely different intermediates, which include 2-oxoadipate and glutaryl-CoA.
